An enzyme

Reaction
- D-cysteine + H2O = sulfide + NH3 + pyruvate

Reactions in KEGG
- D-Cysteine + H2O <=> Hydrogen sulfide + Ammonia + Pyruvate (R01874)

Substrates
- D-cysteine; H2O

Products
- sulfide; NH3; pyruvate

Pathways
- Cysteine and methionine metabolism (map00270)
- D-Amino acid metabolism (map00470)
- Metabolic pathways (map01100)

The enzyme described above: D-cysteine desulfhydrase
EC 4.4.1.15
Class: Lyases > Carbon-sulfur lyases > Carbon-sulfur lyases (only sub-subclass identified to date)
Systematic name: D-cysteine sulfide-lyase (deaminating; pyruvate-forming)
Also called: D-cysteine lyase; D-cysteine sulfide-lyase (deaminating)

Orthologs
- D-cysteine desulfhydrase (dcyD, K05396): Arabidopsis D-CDES, AT3G26115; E. coli dcyD

History
- EC 4.4.1.15 created 1986

References
- Nagasawa T et al. D-Cysteine desulfhydrase of Escherichia coli. Purification and characterization. Eur J Biochem 153:541-51 (1985) PMID:3908101
- Schmidt A. A cysteine desulfhydrase from spinach leaves specific for D-cysteine. Z Pflanzenphysiol 107:301-312 (1982)
- Schmidt A and Erdle I. A cysteine desulfhydrase specific for D-cysteine from the green-alga Chlorella fusca. Z Naturforsch C: Biosci 38:428-435 (1983)
